A glycan

Properties
Mass: 1625.5
Composition: (Gal)1 (GlcNAc)4 (LFuc)1 (Man)3

Name of this glycan: (Gal)1 (GlcNAc)4 (LFuc)1 (Man)3
KEGG glycan G00414

References
Mizuochi T et al. Structural changes in the oligosaccharide chains of IgG in autoimmune MRL/Mp-lpr/lpr mice. J Immunol 145:1794-8 (1990) PMID:2391420
Oda Y et al. A new fungal lectin recognizing alpha(1-6)-linked fucose in the N-glycan. J Biol Chem 278:32439-47 (2003) PMID:12788923
Endo T et al. Glycosylation of the variable region of immunoglobulin G--site specific maturation of the sugar chains. Mol Immunol 32:931-40 (1995) PMID:7476998
